Tenascin-X (gene TN-X, UniProt O18977, BMDBP01404)

Organism: Bos taurus
Type: enzyme
General function: Involved in collagen binding

Associated metabolites:
Chlorine; Heparin